Putative phosphotransferase enzyme IIB component sgcB (sgcB, b4565, UniProt P58035); also called Putative PTS system EIIB component

Organism: Escherichia coli K-12 MG1655
EC: 2.7.1.-
Location: Cytoplasm (Probable)
General function: Involved in sugar:hydrogen symporter activity
Specific function: The phosphoenolpyruvate-dependent sugar phosphotransferase system (sugar PTS), a major carbohydrate active -transport system, catalyzes the phosphorylation of incoming sugar substrates concomitantly with their translocation across the cell membrane

Pathways
Amino sugar and nucleotide sugar metabolism (ec00520); Ascorbate and aldarate metabolism (ec00053); Fructose and mannose metabolism (ec00051); Galactose metabolism (ec00052); Glycolysis / Gluconeogenesis (ec00010); Metabolic pathways (eco01100); Microbial metabolism in diverse environments (ec01120); Pentose phosphate pathway (ec00030); Starch and sucrose metabolism (ec00500)

Reactions
Protein EIIB N(pi)-phospho-L-histidine/cysteine + Sucrose => protein EIIB + sugar phosphate (PMID 22102590)
Protein N(pi)-phospho-L-histidine + Sugar <=> Protein histidine + Sugar phosphate (R03076)
Galactitol + Protein N(pi)-phospho-L-histidine <=> Galactitol 1-phosphate + Protein histidine

Metabolites
Galactitol; Galactitol 1-phosphate; Sucrose

Gene Ontology
Function: carbohydrate transmembrane transporter activity; cation transmembrane transporter activity; cation:sugar symporter activity; ion transmembrane transporter activity; protein-N(PI)-phosphohistidine-sugar phosphotransferase activity; solute:cation symporter activity; substrate-specific transmembrane transporter activity; sugar:hydrogen symporter activity; transmembrane transporter activity; transporter activity
Process: carbohydrate transport; establishment of localization; phosphoenolpyruvate-dependent sugar phosphotransferase system; transport

References
PMID 9278503, PMID 16738553